Linsitinib (USAN/INN)
KEGG drug D09925

Properties
* Formula: C26H23N5O
* Exact mass: 421.1903
* Mol weight: 421.49

Efficacy
* Antineoplastic, Insulin-like growth factor 1 receptor antagonist

Targets
* IGF1R (CD221)

Pathways of the targets
* Focal adhesion (hsa04510)
* Adherens junction (hsa04520)

Classification
* Target-based classification of drugs > Protein kinases > Receptor tyrosine kinases (RTK) > INSR family > IGF1R (CD221)

Comment
* Treatment of solid tumors

Cross-references
* CAS: 867160-71-2
* PubChem: 135626662
* ChEBI: 91402
* LigandBox: D09925
